# Chrysoidine free base
KEGG compound C14617
Also called: Grasan Chrysoidine

Properties:
- Formula: C12H12N4
- Exact mass: 212.1062
- Mol weight: 212.25

Pathways:
- Sulfonamide derivatives - sulfa drugs (map07016)

Cross-references:
- CAS: 495-54-5
- PubChem: 17395617
- ChEBI: 34640
- J-GLOBAL: J1.561J
